Pathway figure: Secreted proteins positively related to bone homeostasis and baseline Vo2max
Paper: Human plasma proteomic profiles indicative of cardiorespiratory fitness. Jeremy M. Robbins, et al. Nat Metab. ;3(6):786-797. PMC9216203, F1
Candidate Homo sapiens genes, from OCR of the figure and alias matching: SMOC1, NOG, ECM1, EPYC, COL9A1, COMP, CRTAC1
Candidate Mus musculus genes, from OCR of the figure and alias matching: Smoc1, Bmp8b, Nog, Ecm1, Epyc, Col9a1, Comp, Crtac1

Caption: Functional representation of proteins’ role in bone metabolism and homeostasis. Left and middle: SMOC1 regulates osteoblast differentiation. BMPs are related to bone formation via the TGF-β pathway and are mediated by extracellular signalling molecules such as NOG. Right: simplified schematic of proteins related to cartilage formation and their location within cartilage tissue.
